autoinducer AI-1 biosynthesis

Organisms with evidence: Aliivibrio fischeri, Pseudomonas aeruginosa, Agrobacterium fabrum str. C58
Source: MetaCyc

Reaction steps:
1. S-adenosyl-L-methionine + an acyl-[acyl-carrier protein] => a soluble [acyl-carrier protein] + S-methyl-5'-thioadenosine + an N-acyl-L-homoserine lactone + H+ (EC 2.3.1.184; 2.3.1.184-RXN)
   enzyme: acyl-homoserine-lactone synthase [Aliivibrio fischeri], encoded by luxI (P12747), ainS (Q56687)
   enzyme: acyl-homoserine-lactone synthase [Pseudomonas aeruginosa], encoded by rhlI (PA3476), lasI (PA1432)
   enzyme: acyl-homoserine-lactone synthase [Agrobacterium tumefaciens], encoded by traI (Atu6042)

Genes (5): luxI, rhlI, traI, lasI, ainS

Identifier: PWY-6157
Pathway class: Autoinducer Biosynthesis
Expected taxonomic range: Bacteria
